Pathway: lipopolysaccharide biosynthesis
Organism: Actinobacillus pleuropneumoniae serotype 7 (strain AP76)

Class: Bacterial outer membrane biogenesis

Member: 2-dehydro-3-deoxyphosphooctonate aldolase, gene kdsA (APP7_2127), UniProt B3GZI6, EC 2.5.1.55
  D-arabinose 5-phosphate + phosphoenolpyruvate + H2O = 3-deoxy-alpha-D-manno-2-octulosonate-8-phosphate + phosphate [RHEA:14053]
  Location: Cytoplasm
  Evidence for the pathway: by sequence model
Member: 3-deoxy-manno-octulosonate cytidylyltransferase, gene kdsB (APP7_0085), UniProt B3GZS5, EC 2.7.7.38
  3-deoxy-alpha-D-manno-oct-2-ulosonate + CTP = CMP-3-deoxy-beta-D-manno-octulosonate + diphosphate [RHEA:23448]
  Location: Cytoplasm
  Evidence for the pathway: by sequence model
